Relations of Homo sapiens CENPF in Comparative Toxicogenomics Database, through Pathway Commons
Gene-to-gene relations here were derived automatically, often by joining two papers through a shared chemical. They need not mean that one gene acts on the other.

CENPF has its expression controlled by ESR1 [PMID 18310284]; ESR2 [PMID 18310284]; INS [PMID 28628672]; NOG [PMID 27188386]; TP53 [PMID 19363521].
CENPF has its state changed by AQP7 [PMID 11972053, 32406909]; AQP9 [PMID 11972053, 19341753, 32406909]; AS3MT [PMID 28537708, 32406909]; CTSL [PMID 23968587, 32406909]; GSTO1 [PMID 16930657, 32406909]; PNP [PMID 12928150, 19248796, 32406909]; SLCO1B1 [PMID 16479312, 32406909].
CENPF is affected by (-)-demecolcine [PMID 23649840]; 17beta-estradiol [PMID 16474171, 25210133]; 2-palmitoylglycerol [PMID 37199045]; 3-isobutyl-1-methyl-7H-xanthine [PMID 28628672]; 4,4'-sulfonyldiphenol [PMID 27685785, 28628672]; 5-aza-2'-deoxycytidine [PMID 19363521]; 5-azacytidine [PMID 18720364]; Aroclor 1254 [PMID 16934159]; Arsenic [PMID 25304211]; Copper [PMID 20971185]; Dasatinib [PMID 20579391]; Dioxins [PMID 30477169]; Enterolactone [PMID 19167446]; N(alpha)-methyl-L-tryptophan [PMID 31054353]; N-Nitrosopyrrolidine [PMID 32234424]; N-methyl-4-phenylpyridinium [PMID 24810058]; PhIP [PMID 16120219]; Resveratrol [PMID 15767336, 19167446]; SP2509 [PMID 29581250]; T-2 toxin [PMID 31299295, 34581912]; Vincristine [PMID 23649840]; acrolein [PMID 32699268]; acrylamide [PMID 28606764, 32763439]; aflatoxin B1 [PMID 20106945, 27153756]; aflatoxin M1 [PMID 30928695].
CENPF is affected by all-trans-retinoic acid [PMID 33167477]; alpha-pinene [PMID 32699268]; antimycin A [PMID 33512557]; aristolochic acid A [PMID 33212167]; arsenite(3-) [PMID 23974009, 32406909]; atrazine [PMID 22378314]; azathioprine [PMID 22623647]; benzo[a]pyrene [PMID 16120219, 20064835, 20106945, 21569818]; benzo[a]pyrene diol epoxide I [PMID 19150397, 20382639, 26238291]; bis(2-ethylhexyl) phthalate [PMID 31163220]; bisphenol A [PMID 16474171, 19490990, 25047013, 25181051, 28628672, 32145629 and 1 more]; butanal [PMID 26079696]; cadmium atom [PMID 21120746, 24376830]; cadmium dichloride [PMID 26472689]; caffeine [PMID 35688186]; calcitriol [PMID 21592394]; carbamazepine [PMID 25979313]; cisplatin [PMID 27392435, 27594783]; cobalt dichloride [PMID 19376846]; copper(II) sulfate [PMID 19549813]; coumestrol [PMID 18310284, 19167446]; cryptolepine [PMID 16120219]; cyclosporin A [PMID 20106945, 21632981, 25562108]; deguelin [PMID 33512557]; dexamethasone [PMID 28628672].
CENPF is affected by diallyl trisulfide [PMID 34995734]; disodium selenite [PMID 24383545]; dorsomorphin [PMID 27188386]; doxorubicin [PMID 25896364, 29803840, 30031762]; etoposide [PMID 16120219]; folic acid [PMID 24657277]; genistein [PMID 16474171, 18847459]; geraniol [PMID 27683099]; hydrogen peroxide [PMID 20044591, 21179406]; indometacin [PMID 28628672]; irinotecan [PMID 15956246]; isobutanol [PMID 29432896]; leflunomide [PMID 28988120]; lithium chloride [PMID 15711924, 23527032]; lovastatin [PMID 12467231]; lucanthone [PMID 21148553]; malathion [PMID 16079077]; menadione [PMID 20044591]; methotrexate [PMID 24657277]; methylmercury chloride [PMID 28001369]; methylparaben [PMID 31745603]; mevalonic acid [PMID 12467231]; ozone [PMID 32699268]; paclitaxel [PMID 12467231]; palbociclib [PMID 22869556].
CENPF is affected by paracetamol [PMID 22230336, 29067470, 33387578]; phenethyl isothiocyanate [PMID 17616710, 26678675]; phenylmercury acetate [PMID 26272509, 27188386]; pinosylvin [PMID 23333577]; polychlorobiphenyl [PMID 16474171]; progesterone [PMID 18070364]; propanal [PMID 26079696]; quercetin [PMID 14750173, 21632981]; ribonucleotide; rotenone [PMID 33512557]; silicon dioxide [PMID 25895662]; sodium arsenite [PMID 29301061]; sunitinib [PMID 31533062]; testosterone [PMID 21592394]; thalidomide [PMID 18720364]; thapsigargin [PMID 19442820]; triclosan [PMID 30510588]; troglitazone [PMID 19140230]; tunicamycin [PMID 22378314]; urethane [PMID 28818685]; valproic acid [PMID 19101580, 25979313, 28001369, 29154799]; volatile organic compound [PMID 32699268]; vorinostat [PMID 27188386]; zoledronic acid [PMID 20015195, 24714768].
CENPF is in a complex with G3BP1; KDM1A.